Candidate Homo sapiens genes, from OCR of the figure and alias matching: MYD88, IRAK4, IRAK2, IRAK1, TRAF3, TRAF6, IRF3, IFNG

Caption: Schematic illustration of the TLR-4 signaling pathway.Notes: TLR-4/MD-2 complex homodimerization activates the MyD88-dependent pathway and TRIF-dependent pathway. In the MyD88-dependent pathway, MyD88 recruits IRAK4, IRAK1/2, and TRAF6 to activate IKK and leads to NF-κB activation; in the TRIF-dependent (or MyD88-independent pathway), TRAM/TRIF activates TRAF3 and leads to IRF3 activation and induction of IFNγ.Abbreviations: IFN, interferon; IKK, inhibitory kappa B alpha kinase; IL-1R, interleukin 1 receptor; IRAK, interleukin-1 receptor-associated kinase; IRF3, interferon regulatory factor 3; MD-2, myeloid differentiation protein-2; MyD88, myeloid differentiation protein 88; NF-κB, nuclear factor-kappaB; TLR-4, Toll-like receptor 4; TRAF, tumor necrosis factor receptor-associated factor; TRAM, TRIF-related adapter protein; TRIF, Toll/IL-1R-domain containing adapter-inducing IFN-β.
Paper: Should a Toll-like receptor 4 (TLR-4) agonist or antagonist be designed to treat cancer? TLR-4: its expression and effects in the ten most common cancers. Chun Wai Mai, et al. Onco Targets Ther. 2013;6:1573-1587. PMC3821792, Figure 2
Pathway figure: TLR-4 signaling pathway.Notes: TLR-4/MD-2 complex homodimerization activates the MyD88-dependent pathway and TRIF-dependent pathway
